One subsystem of iECABU_c1320, a genome-scale metabolic model of Escherichia coli ABU 83972: 6 reactions and 9 genes.

reaction | equation | compartment | EC | gene rule | PMID
Glutaminase | L-Glutamine + H2O → L-Glutamate + Ammonium | periplasm | 6.3.5.2, 4.3.3.6, 6.3.5.5, 1.4.7.1, 6.3.5.4, 3.5.1.2, 6.3.4.2, 1.4.1.13, 3.5.1.38 | ansB [ECABU_c32440] | -
Glutamine synthetase | ATP + L-Glutamate + Ammonium → ADP + L-Glutamine + H+ + Phosphate | cytosol | 6.3.1.2 | glnA [ECABU_c43740] | -
Glutaminase | L-Glutamine + H2O → L-Glutamate + Ammonium | cytosol | 6.3.5.2, 4.3.3.6, 6.3.5.5, 1.4.7.1, 6.3.5.4, 3.5.1.2, 6.3.4.2, 1.4.1.13, 3.5.1.38 | pabB [ECABU_c20710] or ybaS [ECABU_c05700] or glsA [ECABU_c17510] | -
Glutamate Decarboxylase | L-Glutamate + H+ → 4-Aminobutanoate + CO2 | cytosol | 4.1.1.15 | gadB [ECABU_c17260] | -
Glutamate dehydrogenase (NADP) | L-Glutamate + H2O + NADP+ ⇌ 2-Oxoglutarate + H+ + NADPH + Ammonium | cytosol | 1.4.1.13, 1.4.1.3, 1.4.1.4 | gdhA [ECABU_c20180] | -
Glutamate synthase (NADPH) | 2-Oxoglutarate + L-Glutamine + H+ + NADPH → 2 L-Glutamate + NADP+ | cytosol | 1.4.1.13 | gltB [ECABU_c36270] and gltD [ECABU_c36280] | -

Genes: glnA, gadB, gdhA, pabB, ybaS, glsA, ansB, gltB, gltD

Subsystem: Glutamate Metabolism